Transport systems of one family in the Transporter Classification Database (Functionally characterized transporters lacking identified sequences).

Protein: OAP07203.1

The entry described above is Family 9.C.28 (TC 9.C.28).